A KEGG ortholog group

Diseases
- Familial flecked retina syndrome (H00825)
- Bietti crystalline corneoretinal dystrophy (H02107)

Functional classification
- KEGG Orthology (KO) > Brite Hierarchies > Protein families: metabolism > Cytochrome P450
- Enzymes > 1. Oxidoreductases > 1.14  Acting on paired donors, with incorporation or reduction of molecular oxygen > 1.14.14  With reduced flavin or flavoprotein as one donor, and incorporation of one atom of oxygen into the other donor > 1.14.14.79  this ortholog
- Cytochrome P450 > Cytochrome P450, animal type > CYP4 family

Name of this ortholog: docosahexaenoic acid omega-hydroxylase
KEGG ortholog K07427
Symbol: CYP4V
EC: 1.14.14.79

Genes in model organisms
- Homo sapiens (human): CYP4V2
- Mus musculus (house mouse): Cyp4v3
- Caenorhabditis elegans (nematode): cyp-42A1
- Rattus norvegicus (rat): Cyp4v3
- Danio rerio (zebrafish): cyp4v2a, cyp4v2b

References
- Nakano M et al. Expression and characterization of CYP4V2 as a fatty acid omega-hydroxylase. Drug Metab Dispos 37:2119-22 (2009) PMID:19661213 [CYP4V2]
